Pathway figure: Mechanism diagram
Paper: Heme oxygenase-1 inhibition mediates Gas6 to enhance bortezomib-sensitivity in multiple myeloma via ERK/STAT3 axis. Zhaoyuan Zhang, et al. Aging (Albany NY). 2020 Apr 30;12(8):6611-6629. PMC7202511, F8
Candidate Homo sapiens genes, from OCR of the figure and alias matching: HMOX1, MAPK3, MAPK1, STAT3, GAS6

Caption: Mechanism diagram. HO-1 up-regulates Gas6 to mediate the sensitivity of myeloma cells to bortezomib via activating ERK/STAT3 signaling pathway.
